Candidate Homo sapiens genes, from OCR of the figure and alias matching: UNK, HIF1A, TH

Caption: HIF-1α mediated induction of selective mitophagy under hypoxia. (a) Mechanism HIF-1α mediated upregulation of mitophagy response: HIF-1α gets stabilized and transacts various genes that regulate the cellular adaptive mechanisms under low oxygen tension under hypoxic stress. It promotes the glycolytic pathway for energy production and participates in the expression of PDK, which inhibits pyruvate entry into the TCA cycle. Hypoxia also disrupts MMP potential and produces ROS, which supports HIF-1α stabilization by inhibiting PHD-2 and FIH-1. TCA intermediates inhibit both enzymes due to competitive inhibition of their substrate. HIF upregulates the expression of the mitophagy receptors BNIP3 and NIX, which are essential in mitophagy induction. (b) Source of ROS generation in ETC: under hypoxia, insufficient O2 and accidental escape of electrons lead to ROS production. In anaerobic glycolysis, the NAD+/NADH ratio is altered in the cytoplasm, disturbing the MMP and translational modification of ETC components. ETC components, incredibly complexes I and III, cannot do the regular electron transportation and work as a host for ROS generation. Excessive ROS potentiates mitochondria's membrane integrity, leading to activation of the PINK-1/PARKIN pathway that involves ubiquitin-dependent mitophagy. (c) Role of BNIP3, BNIP3L/NIX, and FUNDC1 proteins in mitophagy: mitophagy receptors BNIP3, BNIP3L/NIX, and FUNDC1 are strongly expressed at the OMM of mitochondria in response to hypoxia. Under normoxia, CK2 and Src enzymes are responsible for phosphorylation at Ser13 and Tyr18 residues of FUNDC1, respectively. The phosphorylated FUNDC1 decreases the affinity towards binding with LC3B. The phosphorylated FUNDC1 is targeted for ubiquitination and subsequent degradation by mitochondrial E3 ubiquitin ligase by MARCH5. Under hypoxic conditions, dephosphorylation of FUNDC1 protein is carried out through the mitochondrial phosphatase PGAM5. The activity of PGAM5 is dynamically regulated by Bcl-2L1/BCL-xL protein through its BH3 domain. Bcl-2L1/BCL-xL proteins are situated on OMM during normoxia, but they do not interact with FUNDC1, although they do interact with PGAM5. After that, PGAM5 becomes inactive and inhibits dephosphorylation of FUNDC1, subsequently decreasing mitophagy. During hypoxia, PGAM5-Bcl-2L1/BCL-xL complex is dissociated, and Bcl-2L1/BCL-xL is degraded; a free form of PGAM5 interacted with FUNDC1 leads to dephosphorylation at Ser13, and Tyr18 residues of FUNDC1 subsequently interact with LC3B and trigger the mitochondrial autophagosome-mediated degradation. At the same time, BNIP3/NIX is upregulated and involved in the induction of mitophagy. Under normoxia, BECN1, which is linked to BCL-xL/Bcl-2 and the BNIP3/NIX protein, is still inactive. Under hypoxia, the BCL-xL/Bcl-2 proteins dissociate, allowing BECN1 to be released, which aids autophagosome formation and engulfs/envelops mitochondria for lysosomal degradation. BNIP3/NIX undergoes homodimerization and phosphorylation of Ser17 and Ser24 residues of proteins under hypoxia, and it interacts with LC3B, causing mitochondrial breakdown by increasing fission protein expression and decreasing OPA1 activity. Fission and fusion process in mitophagy: the fusion phenomenon also participates as the supplementary effect of mitophagy induction. The mitophagy receptors promote the fission process by upregulating the activity of the fission proteins Drp1 and Fis1. These proteins are also located on OMM and form the contact site for mitochondrial fragmentation. Under hypoxia, these proteins are upregulated in dysregulated mitochondria and in healthy mitochondria that induce mitochondrial segregation into the smaller fragment that is easily encapsulated by autophagosome for their degradation. In comparison, mitophagy receptors downregulate fusion activity under hypoxic response. The fusion protein, mainly OPA1, is involved in mitochondria's fusion activity, which is inhibited by mitophagy receptors. (d) The PINK-1/Parkin pathway for mitophagy induction: PINK-1/PARKIN pathway-induced mitophagy works in a ubiquitin-dependent manner. PINK-1 is transported into the IMM during normoxia, wherein it is cleaved by several proteases and finally degraded by ubiquitination. However, in hypoxia, dissipated MMP prevents entry of PINK-1 into the IMM, leading to accumulation of PINK-1 at OMM of mitochondria, wherein PINK-1 undergoes autophosphorylation which helps in phosphorylation as well as recruitment of PARKIN. The collection of PINK-1/PARKIN on the OMM triggers the E3 ubiquitin system which leads to mitochondrial autophagy.
Paper: Regulation of Transactivation at C-TAD Domain of HIF-1α by Factor-Inhibiting HIF-1α (FIH-1): A Potential Target for Therapeutic Intervention in Cancer. Soniya Rani, et al. Oxid Med Cell Longev. 2022;2022:2407223. PMC9113874, F7
Pathway figure: Transactivation at C-TAD Domain of HIF-1A by Factor-Inhibiting HIF-1A (FIH-1): A Potential Target for Therapeutic Intervention in Cancer
